MK2-TTP signaling pathway modulates Shiga toxin (Stx)-induced inflammatory responses in toxin-sensitive cells
Shiga Toxins Produced by Enterohaemorrhagic Escherichia coli Induce Inflammation in Toxin-Sensitive Cells through the p38 MAPK/MK2/Tristetraprolin Signaling Pathway. Seo Young Park, et al. J Microbiol Biotechnol. 2024 Dec 28;34(12). PMC11729694, F5

Schematic model depicting the regulation of Stx1a/Stx2a-induced inflammatory responses via the MK2-TTP signaling pathway. EHEC Stx1a and Stx2a bind to the Gb3 receptor on toxin-sensitive cells, activating the p38 MAPK signaling pathway, which in turn phosphorylates MK2. Phosphorylated MK2 then phosphorylates TTP, leading to its inactivation. This inactivation of TTP results in the stabilization of proinflammatory cytokine mRNAs, thereby increasing the levels of inflammatory cytokines and chemokines. This model integrates the effects of TTP phosphorylation and MK2 inhibition (as shown in the data) on the regulation of IL-6, IL-8, and MCP-1 production in response to Shiga toxins in HK-2 cells, as described in the previous figures

Candidate Homo sapiens genes, from OCR of the figure and alias matching: CXCL10, CXCL11, CXCL12, CXCL13, CXCL14, CXCL9, PF4, CXCL1, CXCL2, CXCL3, CXCL5, CXCL6, CXCL8, PPBP, CRK, MAPK14, MAPK1, AIMP2, GRAP2, AHSA1, POLDIP2, MAPK11, MAPK12, MAPK13, STX1A, STX2, KCNA2, MAPKAPK2, ZFP36, SH3BP4
